Kinetic measurements of one enzymatic reaction
Escherichia coli: acetyl-CoA carboxytransferase (EC 2.1.3.15), accA (P0ABD5), accD (P0A9Q5). Source: A tale of two functions: enzymatic activity and translational repression by carboxyltransferase (PMID 19965770).
  - forward direction

Reaction: accA-mRNA + Carboxyltransferase <-> Enzyme-mRNA complex (SABIO-RK)